Peptidoglycan biosynthesis in Mycobacterium tuberculosis (strain CDC 1551 / Oshkosh)

Class: Cell wall biogenesis

Member: L,D-transpeptidase 5, gene MT0501, UniProt P9WKV2, EC 2.3.2.-
  Function: Generates 3->3 cross-links in peptidoglycan, catalyzing the cleavage of the mDap(3)-D-Ala(4) bond of a tetrapeptide donor stem and the formation of a bond between the carbonyl of mDap(3) of the donor stem and the side chain of mDap(3) of the acceptor stem. Is specific for donor substrates containing a stem tetrapeptide since it cannot use pentapeptide stems (By similarity).
Member: D-alanine--D-alanine ligase, gene ddl (MT3059), UniProt P9WP30, EC 6.3.2.4
  2 D-alanine + ATP = D-alanyl-D-alanine + ADP + phosphate + H(+) [RHEA:11224]
  Cofactors: Mg(2+), Mn(2+)
  Location: Cytoplasm
  Evidence for the pathway: by sequence model
Member: Probable peptidoglycan glycosyltransferase FtsW, gene ftsW (MT2213), UniProt P9WN96, EC 2.4.99.28
  [GlcNAc-(1->4)-Mur2Ac(oyl-L-Ala-gamma-D-Glu-L-Lys-D-Ala-D-Ala)](n)-di-trans,octa-cis-undecaprenyl diphosphate + beta-D-GlcNAc-(1->4)-Mur2Ac(oyl-L-Ala-gamma-D-Glu-L-Lys-D-Ala-D-Ala)-di-trans,octa-cis-undecaprenyl diphosphate = [GlcNAc-(1->4)-Mur2Ac(oyl-L-Ala-gamma-D-Glu-L-Lys-D-Ala-D-Ala)](n+1)-di-trans,octa-cis-undecaprenyl diphosphate + di-trans,octa-cis-undecaprenyl diphosphate + H(+) [RHEA:23708]
  Location: Cell membrane; Multi-pass membrane protein
  Function: Peptidoglycan polymerase that is essential for cell division.
  Evidence for the pathway: by similarity
Member: L,D-transpeptidase 1, gene ldtA (MT0125), UniProt Q7DAG3, EC 2.3.2.-
  Regulation: Is irreversibly inactivated by the beta-lactams carbapenems via the formation of a covalent adduct resulting from acylation of the catalytic Cys.
  Location: Periplasm
  Function: Generates 3->3 cross-links in peptidoglycan, catalyzing the cleavage of the mDap(3)-D-Ala(4) bond of a tetrapeptide donor stem and the formation of a bond between the carbonyl of mDap(3) of the donor stem and the side chain of mDap(3) of the acceptor stem. Is specific for donor substrates containing a stem tetrapeptide since it cannot use pentapeptide stems (By similarity).
Member: L,D-transpeptidase 2, gene ldtB (MT2594), UniProt O53223, EC 2.3.2.-
  Regulation: Is irreversibly inactivated by the beta-lactams carbapenems via the formation of a covalent adduct resulting from acylation of the catalytic Cys.
  Location: Cell membrane; Lipid-anchor
  Function: Generates 3->3 cross-links in peptidoglycan, catalyzing the cleavage of the mDap(3)-D-Ala(4) bond of a tetrapeptide donor stem and the formation of a bond between the carbonyl of mDap(3) of the donor stem and the side chain of mDap(3) of the acceptor stem. Is specific for donor substrates containing a stem tetrapeptide since it cannot use pentapeptide stems. Is essential for virulence in a mouse model of acute infection.
Member: Phospho-N-acetylmuramoyl-pentapeptide-transferase, gene mraY (MT2215), UniProt P9WMW6, EC 2.7.8.13
  UDP-N-acetyl-alpha-D-muramoyl-L-alanyl-gamma-D-glutamyl-meso-2,6-diaminopimeloyl-D-alanyl-D-alanine + di-trans,octa-cis-undecaprenyl phosphate = di-trans,octa-cis-undecaprenyl diphospho-N-acetyl-alpha-D-muramoyl-L-alanyl-D-glutamyl-meso-2,6-diaminopimeloyl-D-alanyl-D-alanine + UMP [RHEA:28386]
  Cofactors: Mg(2+)
  Location: Cell membrane; Multi-pass membrane protein
  Function: Catalyzes the initial step of the lipid cycle reactions in the biosynthesis of the cell wall peptidoglycan: transfers peptidoglycan precursor phospho-MurNAc-pentapeptide from UDP-MurNAc-pentapeptide onto the lipid carrier undecaprenyl phosphate, yielding undecaprenyl-pyrophosphoryl-MurNAc-pentapeptide, known as lipid I.
  Evidence for the pathway: by sequence model
Member: UDP-N-acetylglucosamine 1-carboxyvinyltransferase, gene murA (MT1355), UniProt P9WJM0, EC 2.5.1.7
  phosphoenolpyruvate + UDP-N-acetyl-alpha-D-glucosamine = UDP-N-acetyl-3-O-(1-carboxyvinyl)-alpha-D-glucosamine + phosphate [RHEA:18681]
  Location: Cytoplasm
  Evidence for the pathway: by sequence model
Member: UDP-N-acetylenolpyruvoylglucosamine reductase, gene murB (MT0500), UniProt P9WJL8, EC 1.3.1.98
  UDP-N-acetyl-alpha-D-muramate + NADP(+) = UDP-N-acetyl-3-O-(1-carboxyvinyl)-alpha-D-glucosamine + NADPH + H(+) [RHEA:12248]
  Cofactors: FAD
  Location: Cytoplasm
  Function: Cell wall formation.
Member: UDP-N-acetylmuramate--L-alanine ligase, gene murC (MT2211), UniProt P9WJL6, EC 6.3.2.8
  UDP-N-acetyl-alpha-D-muramate + L-alanine + ATP = UDP-N-acetyl-alpha-D-muramoyl-L-alanine + ADP + phosphate + H(+) [RHEA:23372]
  Location: Cytoplasm
  Evidence for the pathway: by sequence model
Member: UDP-N-acetylmuramoylalanine--D-glutamate ligase, gene murD (MT2214), UniProt P9WJL4, EC 6.3.2.9
  UDP-N-acetyl-alpha-D-muramoyl-L-alanine + D-glutamate + ATP = UDP-N-acetyl-alpha-D-muramoyl-L-alanyl-D-glutamate + ADP + phosphate + H(+) [RHEA:16429]
  Location: Cytoplasm
Member: UDP-N-acetylmuramoyl-L-alanyl-D-glutamate--2,6-diaminopimelate ligase, gene murE (MT2217), UniProt P9WJL2, EC 6.3.2.13
  UDP-N-acetyl-alpha-D-muramoyl-L-alanyl-D-glutamate + meso-2,6-diaminopimelate + ATP = UDP-N-acetyl-alpha-D-muramoyl-L-alanyl-gamma-D-glutamyl-meso-2,6-diaminopimelate + ADP + phosphate + H(+) [RHEA:23676]
  Cofactors: Mg(2+)
  Location: Cytoplasm
  Function: Catalyzes the addition of meso-diaminopimelic acid to the nucleotide precursor UDP-N-acetylmuramoyl-L-alanyl-D-glutamate (UMAG) in the biosynthesis of bacterial cell-wall peptidoglycan.
  Evidence for the pathway: by sequence model
Member: UDP-N-acetylmuramoyl-tripeptide--D-alanyl-D-alanine ligase, gene murF (MT2216), UniProt P9WJL0, EC 6.3.2.10
  D-alanyl-D-alanine + UDP-N-acetyl-alpha-D-muramoyl-L-alanyl-gamma-D-glutamyl-meso-2,6-diaminopimelate + ATP = UDP-N-acetyl-alpha-D-muramoyl-L-alanyl-gamma-D-glutamyl-meso-2,6-diaminopimeloyl-D-alanyl-D-alanine + ADP + phosphate + H(+) [RHEA:28374]
  Location: Cytoplasm
  Function: Involved in cell wall formation. Catalyzes the final step in the synthesis of UDP-N-acetylmuramoyl-pentapeptide, the precursor of murein.
  Evidence for the pathway: by sequence model
Member: UDP-N-acetylglucosamine--N-acetylmuramyl-(pentapeptide) pyrophosphoryl-undecaprenol N-acetylglucosamine transferase, gene murG (MT2212), UniProt P9WJK8, EC 2.4.1.227
  di-trans,octa-cis-undecaprenyl diphospho-N-acetyl-alpha-D-muramoyl-L-alanyl-D-glutamyl-meso-2,6-diaminopimeloyl-D-alanyl-D-alanine + UDP-N-acetyl-alpha-D-glucosamine = di-trans,octa-cis-undecaprenyl diphospho-[N-acetyl-alpha-D-glucosaminyl-(1->4)]-N-acetyl-alpha-D-muramoyl-L-alanyl-D-glutamyl-meso-2,6-diaminopimeloyl-D-alanyl-D-alanine + UDP + H(+) [RHEA:31227]
  Location: Cell membrane; Peripheral membrane protein; Cytoplasmic side
  Evidence for the pathway: by sequence model
Member: Glutamate racemase, gene murI (MT1379), UniProt P9WPW8, EC 5.1.1.3
  L-glutamate = D-glutamate [RHEA:12813]
  Evidence for the pathway: by sequence model
Member: Peptidoglycan D,D-transpeptidase PbpA, gene pbpA (MT0019), UniProt P9WKD0, EC 3.4.16.4
  Preferential cleavage: (Ac)2-L-Lys-D-Ala-|-D-Ala. Also transpeptidation of peptidyl-alanyl moieties that are N-acyl substituents of D-alanine.
  Location: Cell inner membrane; Single-pass type II membrane protein
  Function: Transpeptidase that catalyzes cross-linking of the peptidoglycan cell wall. Required for the regulation of cell length.
  Evidence for the pathway: by similarity
Member: Peptidoglycan editing factor PgeF, gene pgeF (MT2208), UniProt P9WKD4, EC 3.5.-.-
  Cofactors: Cu(2+), Zn(2+)
  Location: Cytoplasm
  Function: Proofreading amidase that contributes to the maintenance of cell wall composition and integrity (By similarity). It prevents the mis-incorporation of both L-serine and glycine containing precursors into the peptidoglycan (PG) sacculi (By similarity). Acts by hydrolyzing UDP-N-acetylmuramoyl-L-serine (UDP-MurNAc-L-Ser) to release L-serine and UDP-N-acetylmuramoyl-glycine (UDP-MurNAc-Gly) to release glycine, thereby preventing the mis-incorporation of these amino acids into the PG and ensuring that only the correct PG precursor, UDP-MurNAc-L-Ala, is incorporated (By similarity).
  Evidence for the pathway: by similarity
Member: Peptidoglycan glycosyltransferase RodA, gene rodA (MT0020), UniProt P9WN98, EC 2.4.99.28
  [GlcNAc-(1->4)-Mur2Ac(oyl-L-Ala-gamma-D-Glu-L-Lys-D-Ala-D-Ala)](n)-di-trans,octa-cis-undecaprenyl diphosphate + beta-D-GlcNAc-(1->4)-Mur2Ac(oyl-L-Ala-gamma-D-Glu-L-Lys-D-Ala-D-Ala)-di-trans,octa-cis-undecaprenyl diphosphate = [GlcNAc-(1->4)-Mur2Ac(oyl-L-Ala-gamma-D-Glu-L-Lys-D-Ala-D-Ala)](n+1)-di-trans,octa-cis-undecaprenyl diphosphate + di-trans,octa-cis-undecaprenyl diphosphate + H(+) [RHEA:23708]
  Location: Cell inner membrane; Multi-pass membrane protein
  Evidence for the pathway: by similarity
